Reaction: (22S)-22-hydroxycampesterol + H2O = (22R,23R)-22,23-dihydroxycampesterol
Not balanced or not checked.
Compounds:
- (22S)-22-hydroxycampesterol (MNXM1371627; chebi:72331), C28H48O2, charge 0, SMILES CC(C)[C@H](C)C[C@H](O)[C@@H](C)[C@H]1CC[C@H]2[C@@H]3CC=C4C[C@@H](O)CC[C@]4(C)[C@H]3CC[C@]12C
- H2O (WATER; mnx:WATER), H2O, charge 0, SMILES [H]O[H]
- (22R,23R)-22,23-dihydroxycampesterol (MNXM1371988; chebi:80401), C28H48O3, charge 0, SMILES CC(C)[C@H](C)[C@@H](O)[C@H](O)[C@@H](C)[C@H]1CC[C@H]2[C@@H]3CC=C4C[C@@H](O)CC[C@]4(C)[C@H]3CC[C@]12C

The same reaction in each source database:
- ModelSEED: H2O + 22alpha-Hydroxy-campesterol = 2 H+ + (22R,23R)-22,23-Dihydroxycampesterol

Names: rxn958_c; rxn958_x
EC numbers: 1.14.-.-
Source identifiers: ModelSEED rxn33544, ModelSEED rxn33547
MetaNetX MNXR180333
